Organism: Arabidopsis thaliana
Source: PlantGSEA

Genes (5):
CPD, CYP90D1, DET2, DWF4, ROT3

Gene set: BRASSINOSTEROID_BIOSYNTHESIS_II
brassinosteroid biosynthesis II
Collection: other
